Pathway: tetrahydrofolate interconversion
Organism: Chlorobium phaeobacteroides (strain BS1)

Class: One-carbon metabolism

Member: Bifunctional protein FolD, gene folD (Cphamn1_1442), UniProt B3EJG9, EC 1.5.1.5, 3.5.4.9
  (6R)-5,10-methylene-5,6,7,8-tetrahydrofolate + NADP(+) = (6R)-5,10-methenyltetrahydrofolate + NADPH [RHEA:22812]
  (6R)-5,10-methenyltetrahydrofolate + H2O = (6R)-10-formyltetrahydrofolate + H(+) [RHEA:23700]
  Evidence for the pathway: by sequence model
Member: Serine hydroxymethyltransferase, gene glyA (Cphamn1_0630), UniProt B3EMW0, EC 2.1.2.1
  (6R)-5,10-methylene-5,6,7,8-tetrahydrofolate + glycine + H2O = (6S)-5,6,7,8-tetrahydrofolate + L-serine [RHEA:15481]
  Cofactors: pyridoxal 5'-phosphate
  Location: Cytoplasm
  Function: Catalyzes the reversible interconversion of serine and glycine with tetrahydrofolate (THF) serving as the one-carbon carrier. This reaction serves as the major source of one-carbon groups required for the biosynthesis of purines, thymidylate, methionine, and other important biomolecules. Also exhibits THF-independent aldolase activity toward beta-hydroxyamino acids, producing glycine and aldehydes, via a retro-aldol mechanism.
  Evidence for the pathway: by sequence model
